Data on one enzyme class from the literature (BRENDA)
Natural substrates and products in Escherichia coli: ATP + [molybdopterin-synthase sulfur-carrier protein]-Gly-Gly -> diphosphate + [molybdopterin-synthase sulfur-carrier protein]-Gly-Gly-AMP [Leimkuehler 2001, Lake 2001]
Substrates and products in Escherichia coli: ATP + [molybdopterin-synthase sulfur-carrier protein]-Gly-Gly -> diphosphate + [molybdopterin-synthase sulfur-carrier protein]-Gly-Gly-AMP (product: the Mg2+ may remain associated with the diphosphate-leaving group) [Lake 2001]
Metals and ions in Escherichia coli: Zn2+ (required) [Leimkuehler 2001]; Mg2+ (required) [Lake 2001]
Function in Escherichia coli: malfunction (The Escherichia coli moeB mutant strains contain an inactive, desulfo form of MPT synthase. Substitutions of every cysteine residue in MoeB does not affect activity, except for the mutations in the cysteine residues located in putative Zn-binding motifs, which cause loss of metal binding correlated with loss of activity) [Leimkuehler 2001]; physiological function (MoeB is involved in the activation of molybdopterin synthase for the biosynthesis of the molybdenum cofactor. MoeB-dependent formation of a C-terminal thiocarboxylate on the MoaD subunit of molybdopterin synthase might resemble the ubiquitin-activating step in the ubiquitin-targeted degradation of proteins in eukaryotes, but without formation of a thioester intermediate between MoeB and MoaD, overview. But formation of a complex of MoeB and MoaD adenylate, that is stable to gel filtration, occurs) [Leimkuehler 2001]; evolution (MoeB beongs to the MoeB/E1 enzyme superfamily, conserved active site structure, overview. The molybdenum cofactor (Moco) biosynthesis, involving Escherichia coli proteins MoeB and MoaD, is an evolutionarily conserved pathway) [Lake 2001]; metabolism (Escherichia coli proteins MoeB and MoaD are involved in molybdenum cofactor (Moco) biosynthesis) [Lake 2001]; physiological function (MoeB is involved in molybdenum cofactor (Moco) biosynthesis, it activates the C-terminus of MoaD to form an acyl-adenylate. The MoeB-MoaD interface is the C-terminal extension of the MoaD C-terminus into a pocket on the MoeB surface, MoeB-MoaD-ATP ternary complex structure, overview. A preference for small amino acids (Gly, Ala, Ser) at the centre of beta5 of MoeB, facilitating the insertion of the Gly-Gly motif of MoaD into the active site of MoeB, Arg 14 is inserted into the active site across the dimer interface and has a critical role during ATP hydrolysis) [Lake 2001]
Variants in Escherichia coli: C128A (site-directed mutagenesis, completely active mutant) [Leimkuehler 2001]; C128Y (site-directed mutagenesis, completely active mutant) [Leimkuehler 2001]; C142A (site-directed mutagenesis, the mutant shows activity like the wild-type enzyme) [Leimkuehler 2001]; C142A/C187A (site-directed mutagenesis, the mutant shows activity like the wild-type enzyme) [Leimkuehler 2001]; C172A (site-directed mutagenesis, the mutant's Zn2+ content is below the limit of detection, the activity is reduced compared to the wild-type enzyme) [Leimkuehler 2001]; C175A (site-directed mutagenesis, the mutant's Zn2+ content is below the limit of detection, the activity is reduced compared to the wild-type enzyme) [Leimkuehler 2001]; C187A (site-directed mutagenesis, the mutant shows activity like the wild-type enzyme) [Leimkuehler 2001]; C231A (site-directed mutagenesis, the mutant shows activity like the wild-type enzyme) [Leimkuehler 2001]; C244A (site-directed mutagenesis, the mutant's Zn2+ content is below the limit of detection, the activity is reduced compared to the wild-type enzyme) [Leimkuehler 2001]; C247A (site-directed mutagenesis, the mutant's Zn2+ content is below the limit of detection, the activity is reduced compared to the wild-type enzyme) [Leimkuehler 2001]; C44A (site-directed mutagenesis, the mutant shows activity like the wild-type enzyme) [Leimkuehler 2001]; D130A (site-directed mutagenesis, inactive mutant) [Lake 2001]; D130E (site-directed mutagenesis, the mutant shows highly reduced activity compared to the wild-type enzyme) [Lake 2001]; R14A (site-directed mutagenesis, the mutant shows similar activity compared to the wild-type enzyme) [Lake 2001]; R14A/R73A (site-directed mutagenesis, inactive mutant) [Lake 2001]; R14K (site-directed mutagenesis, the mutant shows similar activity compared to the wild-type enzyme) [Lake 2001]; R14K/R73A (site-directed mutagenesis, the mutant shows highly reduced activity compared to the wild-type enzyme) [Lake 2001]; R73A (site-directed mutagenesis, the mutant shows slighty reduced activity compared to the wild-type enzyme) [Lake 2001]; R73K (site-directed mutagenesis, the mutant shows highly reduced activity compared to the wild-type enzyme) [Lake 2001]
Subunits in Escherichia coli: x * 52000, recombinant enzyme, SDS-PAGE [Leimkuehler 2001]; two CXXC motifs near the C-terminus of MoeB. The MoeB-MoaD adenylate complex is a tetramer with a mass of 71.8 kDa [Leimkuehler 2001]; MoeB-MoaD complex formation, the interface is the C-terminal extension of the MoaD C-terminus into a pocket on the MoeB surface, apo- and ligand-bound structures, overview [Lake 2001]
Molecular weight in Escherichia coli: 52000 Da (x * 52000, recombinant enzyme, SDS-PAGE) [Leimkuehler 2001]
pH optimum in Escherichia coli: 7.5 (assay at) [Leimkuehler 2001]
Temperature optimum in Escherichia coli: 22 °C (assay at room temperature) [Leimkuehler 2001]
Crystal structure in Escherichia coli: MoeB-MoaD complex in its apo, ATP-bound, and MoaD-adenylate forms, equal volumes of 23 mg/ml MoeB and 10 mg/ml MoaD at 4°C for 1 h, followed by hanging drop vapour diffusion against a reservoir containing 1.7 M Li2SO4, and 100 mM HEPES, pH 7.5, for the ternary complex, crystals of the apo complex are soaked for 24 h in a solution consisting of 1.7 M Li2SO4, 100 mM HEPES, pH 7.5, and 20 mM ATP, X-ray diffraction structure determination and analysis at 1.7-3.5 A resolutions, modeling [Lake 2001]
Cloning in Escherichia coli: gene moeB, DNA and amino acid sequence determinations, expression of wild-type MoeB in Escherichia coli strain BL21(DE3) and of MoeB mutants in Escerichia coli strain moeB- (DE3) cells from pMW15eB [Leimkuehler 2001]
Purification in Escherichia coli: recombinant wild-type and mutant MoeBs from Escherichia coli strain BL21(DE3) by ammonium sulfate fractionation, anion exchange chromatography, and gel filtration [Leimkuehler 2001]
Natural substrates and products in Homo sapiens: ATP + [molybdopterin-synthase sulfur-carrier protein]-Gly-Gly -> diphosphate + [molybdopterin-synthase sulfur-carrier protein]-Gly-Gly-AMP [Matthies 2005, Neukranz 2019]
Metals and ions in Homo sapiens: Mg2+ (required) [Neukranz 2019]
Function in Homo sapiens: the human MOCS3 protein contains an N-terminal domain similar to the Escherichia coli MoeB protein. This N-terminal MoeB-like domain is active in catalyzing the adenylyltransferase activity, and C239 of the N-terminal MoeB-like domain of MOCS3 is most likely involved in the sulfur transfer mechanism of the persulfide sulfur to MOCS2A [Matthies 2005]; physiological function (MOCS3 catalyzes both the adenylation and the subsequent generation of a thiocarboxylate group at the C-terminus of the smaller subunit of molybdopterin synthase during molybdenum cofactor biosynthesis in humans. Similar to ubiquitin activating enzymes, the N-terminus of MOCS3 is expected to activate the C-terminal glycine of MOCS2A to form an acyl adenylate. Subsequently, the C-terminal rhodanese-like domain of MOCS3 acts as a direct sulfur donor for the formation of a thiocarboxylate group on MOCS2A. The MOCS2A thiocarboxylate sulfur is used for the generation of the dithiolene moiety of molybdopterin which coordinates the molybdenum atom in the molybdenum cofactor) [Matthies 2005]; physiological function (the MOCS3 protein is believed to catalyze both the adenylation and the subsequent generation of a thiocarboxylate group at the C terminus of the smaller subunit of molybdopterin (MPT) synthase, the N-terminal MOCS3 MoeB-like domain, i.e. MOCS3-MoeBD, is similar to the Escherichia coli MoeB protein) [Matthies 2004]; malfunction (in homozygous MOCS3-knockout HEK293T cells, sulfite oxidase activity is almost completely abolished, on the basis of the absence of Moco in these cells. In addition, mcm5s2U thio-modified tRNAs are not detectable. Impact of a MOCS3 knockout on the cellular localization of NFS1, MOCS3-independent localization of NFS1 (a L-cysteine desulfurase NFS1 acting as a sulfur donor for MOCS3 in the cytosol) at the tips of the centrosome) [Neukranz 2019]; physiological function (human MOCS3 is a dual-function protein that plays an important role in Moco biosynthesis and in the mcm5s2U thio modifications of nucleosides in cytosolic tRNAs for Lys, Gln, and Glu. Cellular roles of MOCS3, overview. MOCS3 is involved in mcm5s2U34 tRNA modifications in the cytosol by forming a thiocarboxylate group on URM1, which is further used as sulfur-providing protein for the tRNA nucleoside modification. The overall cytosolic levels of the mcm5s2U modification seem to be very low) [Neukranz 2019]
Source tissue in Homo sapiens: HEK-293T cell [Neukranz 2019]
Variants in Homo sapiens: C239A (the MOCS3 N-terminal domain mutant shows 81% reduced MoeB-like activity compared to wild-type MOCS3, the cysteine 293 residue in the MOCS3-MoeB domain is involved in the sulfur transfer reaction of MOCS3, EC 2.8.1.11) [Matthies 2004]; the human MOCS3-MoeB domain can be functionally substituted by Escherichia coli MoeB protein [Matthies 2004]; construction of a homozygous MOCS3 knockout in HEK293T cells using the CRISPR/Cas9 system. The sulfite oxidase activity in the heterozygous (+/-) MOCS3 cell line is not affected, still containing one functional allele for MOCS3. The low levels of MOCS3 present in the (+/-) cells are sufficient to maintain the levels of sulfite oxidase activity. The sulfite oxidase activity of the homozygous (-/-) MOCS3 knockout can be rescued by reintroducing the MOCS3 protein, which results in an 80% increase in activity. Separate introduction of the N-terminal MOCS3 MoeB-like domain or only the C-terminal MOCS3 rhodanese-like domain does not result in a detectable increase in sulfite oxidase activity. In the heterozygous MOCS3 knockout cell line, a small amount of the mcm5U precursor is detected, while it is undetectable in wild-type HEK293T cells. This low level of accumulation of the mcm5U precursor might be based on the low levels of MOCS3 in the (+/-) cells that are sufficient to maintain almost the levels of the modified mcm5s2U as wild-type levels. No significant effect of the absence of MOCS3 on isocitrate dehydrogenase (ICDH) activity, while aconitase activities are reduced. MOCS3 does not seem to impact the cytosolic localization of NFS1 [Neukranz 2019]
pH optimum in Homo sapiens: 8 (assay at) [Neukranz 2019]
Temperature optimum in Homo sapiens: 37 °C (assay at) [Neukranz 2019]
Cloning in Homo sapiens: expression of the MOCS3 MoeB-like domain MOCS3-MoeBD in a Esccherichia coli MoeB-deficient strain moeB- (DE3) [Matthies 2004]

Enzyme: EC 2.7.7.80: molybdopterin-synthase adenylyltransferase.
KEGG pathways: Thiamine metabolism
MetaCyc pathways: molybdopterin biosynthesis
BRENDA pathways: molybdenum cofactor biosynthesis
Protein in Escherichia coli: moeB (P12282) (gene moeB) [Leimkuehler 2001]; moeB (P12282) [Lake 2001]
Names used in Escherichia coli: MoeB [Leimkuehler 2001, Lake 2001]
Protein in Homo sapiens: MOCS3 (O95396) [Matthies 2005, Matthies 2004, Neukranz 2019]
Names used in Homo sapiens: MOCS3 [Matthies 2005, Matthies 2004, Neukranz 2019]; molybdenum cofactor synthesis protein 3 (UniProt) [Neukranz 2019]

References:
[Matthies 2005] Matthies, A.; Nimtz, M.; Leimkühler, S. Molybdenum cofactor biosynthesis in humans: Identification of a persulfide group in the rhodanese-like domain of MOCS3 by mass spectrometry (2005), Biochemistry, 44, 7912-7920.
[Leimkuehler 2001] Leimkuehler, S.; Wuebbens, M.; Rajagopalan, K. Characterization of Escherichia coli MoeB and its involvement in the activation of molybdopterin synthase for the biosynthesis of the molybdenum cofactor (2001), J. Biol. Chem., 276, 34695-34701.
[Lake 2001] Lake, M.; Wuebbens, M.; Rajagopalan, K.; Schindelin, H. Mechanism of ubiquitin activation revealed by the structure of a bacterial MoeB-MoaD complex (2001), Nature, 414, 325-329.
[Matthies 2004] Matthies, A.; Rajagopalan, K.; Mendel, R.; Leimkühler, S. Evidence for the physiological role of a rhodanese-like protein for the biosynthesis of the molybdenum cofactor in humans (2004), Proc. Natl. Acad. Sci. USA, 101, 5946-5951.
[Neukranz 2019] Neukranz, Y.; Kotter, A.; Beilschmidt, L.; Marelja, Z.; Helm, M.; Graef, R.; Leimkuehler, S. Analysis of the cellular roles of MOCS3 identifies a MOCS3-independent localization of NFS1 at the tips of the centrosome (2019), Biochemistry, 58, 1786-1798 .